Kinetic measurements of one enzymatic reaction
Escherichia coli: Hydrolases (EC 3), hinT (P0ACE7). Source: Phosphoramidate pronucleotides: a comparison of the phosphoramidase substrate specificity of human and Escherichia coli histidine triad nucleotide binding proteins (PMID 17217311).
  forward direction; rate law Michaelis-Menten; recombinant; pH 7.2, 25 °C; concentration(2(R)-[Guanosyl-5'-(phosphorylamino)]-3-(3-indolyl)propionic acid methyl ester) 5e-09 to 5e-05 M, kcat 0.37 ± 0.01 s^-1, Km(2(R)-[Guanosyl-5'-(phosphorylamino)]-3-(3-indolyl)propionic acid methyl ester) 2.1e-05 ± 1e-06 M, kcat/Km(2(R)-[Guanosyl-5'-(phosphorylamino)]-3-(3-indolyl)propionic acid methyl ester) 1.7e+04 ± 2000 M^-1 s^-1
Homo sapiens: Hydrolases (EC 3), HINT1 (P49773). Source: Phosphoramidate pronucleotides: a comparison of the phosphoramidase substrate specificity of human and Escherichia coli histidine triad nucleotide binding proteins (PMID 17217311).
  forward direction; tissue CEM cell; rate law Michaelis-Menten; recombinant; pH 7.2, 25 °C; concentration(2(R)-[Guanosyl-5'-(phosphorylamino)]-3-(3-indolyl)propionic acid methyl ester) 5e-09 to 5e-05 M, kcat/Km(2(R)-[Guanosyl-5'-(phosphorylamino)]-3-(3-indolyl)propionic acid methyl ester) 8e+04 ± 3e+04 M^-1 s^-1, Km(2(R)-[Guanosyl-5'-(phosphorylamino)]-3-(3-indolyl)propionic acid methyl ester) 3.3e-06 ± 6e-07 M, kcat 0.26 ± 0.02 s^-1

Reaction: H2O + 2(R)-[Guanosyl-5'-(phosphorylamino)]-3-(3-indolyl)propionic acid methyl ester <-> GMP + D-Tryptophan methylester (SABIO-RK)